Several cancer cell lines
Organism: Homo sapiens
Source: UniProt tissue, tissue

Members (10):
ADAM19, ANKS1B, ATP2A3, BCAR3, CLDN7, EIF5A, RNF26, SH3PXD2A, TCEAL1, TMEM33